Pantothenate kinase family
Organism: Homo sapiens
Source: HGNC, mainclass

Members (4):
PANK1, PANK2, PANK3, PANK4